Reaction: Peptides + Prolyltripeptides = Peptides-with-pro-in-3rd-position
Not balanced or not checked.
Compounds:
- Peptides (MNXM588971; seedM:cpd27839), *, charge 0, SMILES [*]
- Prolyltripeptides (MNXM732484; seedM:cpd27922), C9H13N3O4*2, charge 0, SMILES [*][C@H]([NH3+])C(=O)N[C@@H]([*])C(=O)N1CCC[C@H]1C(=O)[O-]
- Peptides-with-pro-in-3rd-position (MNXM732315; seedM:cpd27841), C11H15N4O4*4, charge 1, SMILES [*]C(=O)[C@H]([*])NC(=O)[C@@H]1CCCN1C(=O)[C@H]([*])NC(=O)[C@H]([*])[NH3+]

The same reaction in each source database:
- ModelSEED: Peptides-with-pro-in-3rd-position = Peptides + Prolyltripeptides

Names: prolyltripeptidyl amino peptidase; 3.4.14.12-RXN.c; PTP-A; TPP; Xaa-Xaa-Pro tripeptidyl-peptidase; prolyl tripeptidyl peptidase; prolyltripeptidyl aminopeptidase
EC numbers: 3.4.14.12 (Xaa-Xaa-Pro tripeptidyl-peptidase)
Source identifiers: ModelSEED rxn18053
MetaNetX MNXR174417
